Pathway figure: Lipid signals and insulin resistance
Paper: Lipid signals and insulin resistance. Chongben Zhang, et al. Clin Lipidol. ;8(6):659-667. PMC3921899, F1
Candidate Homo sapiens genes, from OCR of the figure and alias matching: PC, PDK1, ACSL1, GPAT4, GPAT3, GPAT2, RICTOR, LPA, MTOR, AGPAT1, AGPAT3, AGPAT2, AGPAT4, AGPAT5, GSK3A, FOXO1, DGAT1, DGAT2
Candidate Mus musculus genes, from OCR of the figure and alias matching: pc, Pdk1, Acsl1, Gpat4, Gpat3, Gpat2, Rictor, Mtor, Agpat1, Agpat3, Agpat2, Agpat4, Agpat5, Gsk3a, Foxo1, Dgat1, Dgat2, Tag

Caption: Long-chain fatty acids enter the cell and are activated by acyl-CoA synthetases to form acyl-CoAs, which are then esterified to glycerol-3-phosphate to form LPA by glycerol-3-phosphate acyltransferase (GPAT). A second esterification by 1-acyl-GPAT produces PA. The phosphate is cleaved by PA phosphohydrolase (lipin) to form DAG and a third esterification converts the DAG to TAG. TAG is hydrolyzed by adipose TAG lipase to produce DAG, which can be phosphorylated by DAG kinase to form PA. Acyl-CoAs can also be converted to ceramide. Phospholipids can be hydrolyzed by PLD to form PA, LPA, PA, DAG, acyl-CoA and ceramides, which are all signaling molecules that may interfere with insulin signaling. PA originating from the GPAT pathway disrupts the mTOR–rictor complex to inhibit Akt phosphorylation and propagation of the insulin signal, and PA derived from PLD hydrolysis stabilizes mTOR/S6K1. DAG from the GPAT pathway activates conventional and novel PKC isoforms that phosphorylate IRS1 on serine residues and inhibit insulin signaling. LPA synthesized from the GPAT pathway may affect insulin signaling by activating PPARγ. Acyl-CoAs may affect insulin signaling by interacting at the IRS1/PI3K node. Ceramides may affect glucose uptake by inhibiting hexokinase or may activate PKCθ, which disrupts insulin signaling. Dashed lines indicate that the interaction may be indirect and have intervening nodes.Acyl-CoA: Acyl-coenzyme A; DAG: Diacylglycerol; DGK: DAG kinase; LPA: Lysophosphatidic acid; PA: Phosphatidic acid; PC: Phosphatidylcholine; PE: Phosphatidylethanolamine; PLD: Phospholipase D; TAG: Triacylglycerol.
